MNXR171446: pre-sodorifen diphosphate-lyase [sodorifen-forming]

Reaction: diphosphate + sodorifen = pre-sodorifen diphosphate
Mass and charge balanced.
EC numbers: 4.2.3.205 (sodorifen synthase)

The same reaction in each source database:
- KEGG R12490 (pre-sodorifen diphosphate-lyase [sodorifen-forming]): Pre-sodorifen diphosphate <=> Sodorifen + Diphosphate
- MetaCyc RXN-20719: pre-sodorifen diphosphate => sodorifen + diphosphate
- Rhea 60124: pre-sodorifen diphosphate = sodorifen + diphosphate
